MNXR164861: reaction in the MetaNetX namespace

Reaction: a soluble holo-[acyl-carrier protein] + H(+) + acetate = an acetyl-[acp] + H2O
Mass and charge balanced.
Compounds:
- a soluble holo-[acyl-carrier protein] (MNXM1089870; metacycM:holo-ACP), C14H25N3O8PS*2, charge -1, SMILES [*]N[C@@H](COP(=O)([O-])OCC(C)(C)[C@@H](O)C(=O)NCCC(=O)NCCS)C([*])=O
- H(+) (MNXM1; mnx:PROTON), H, charge 1, SMILES [H+]
- acetate (MNXM26; chebi:30089), C2H3O2, charge -1, SMILES CC(=O)[O-]
- an acetyl-[acp] (MNXM727675; metacycM:ACETYL-ACP), C16H27N3O9PS*2, charge -1, SMILES [*]N[C@@H](COP(=O)([O-])OCC(C)(C)[C@@H](O)C(=O)NCCC(=O)NCCSC(C)=O)C([*])=O
- H2O (WATER; mnx:WATER), H2O, charge 0, SMILES [H]O[H]
EC numbers: 3.2.1.M21

The same reaction in each source database:
- MetaCyc RXN-20501: an acetyl-[acp] + H2O => a soluble holo-[acyl-carrier protein] + acetate + H+
